tRNA-guanine(15) transglycosylase
Rhea reaction RHEA:43164

Enzyme classification: EC 2.4.2.48, tRNA-guanine(15) transglycosylase
Equation: guanosine(15) in tRNA + 7-cyano-7-carbaguanine = 7-cyano-7-carbaguanosine(15) in tRNA + guanine
Left side:
- guanosine(15) in tRNA: GENERIC:10372; reactive part GMP residue (CHEBI:74269, position 15)
- 7-cyano-7-carbaguanine [7-cyano-7-deazaguanine]: CHEBI:45075; formula C7H5N5O, charge 0; SMILES N#Cc1c[nH]c2nc(N)[nH]c(=O)c12
Right side:
- 7-cyano-7-carbaguanosine(15) in tRNA: GENERIC:10371; reactive part 7-cyano-7-carbaguanine 5'-phosphate residue (CHEBI:82850, position 15)
- guanine: CHEBI:16235; formula C5H5N5O, charge 0; SMILES Nc1nc2[nH]cnc2c(=O)[nH]1
Reaction SMILES (left to right): *O[C@H]1[C@@H](O)[C@H](N2C=NC3=C2N=C(N)NC3=O)O[C@@H]1COP(*)(=O)[O-].N#CC1=CNC2=C1C(=O)NC(N)=N2>>*O[C@H]1[C@@H](O)[C@H](N2C=C(C#N)C3=C2N=C(N)NC3=O)O[C@@H]1COP(*)(=O)[O-].NC1=NC2=C(N=CN2)C(=O)N1
Status: approved, chemically balanced.
Cross-references: MetaCyc RXN-12144

Enzymes curated in Swiss-Prot (35 proteins, 35 organisms):
- Haloferax volcanii (strain ATCC 29605 / DSM 3757 / JCM 8879 / NBRC 14742 / NCIMB 2012 / VKM B-1768 / DS2) (Halobacterium volcanii): tgtA, tRNA-guanine(15) transglycosylase (Q9C4M3; experimental; PMID:9242689)
- Methanocaldococcus jannaschii (strain ATCC 43067 / DSM 2661 / JAL-1 / JCM 10045 / NBRC 100440) (Methanococcus jannaschii): tgtA, tRNA-guanine(15) transglycosylase (Q57878; experimental; PMID:10862614)
- Pyrococcus furiosus (strain ATCC 43587 / DSM 3638 / JCM 8422 / Vc1): tgtA, tRNA-guanine(15) transglycosylase (Q8TH08; experimental; PMID:16407303)
- Aeropyrum pernix (strain ATCC 700893 / DSM 11879 / JCM 9820 / NBRC 100138 / K1): tgtA, tRNA-guanine(15) transglycosylase (Q9YAC2; by sequence model)
- Archaeoglobus fulgidus (strain ATCC 49558 / DSM 4304 / JCM 9628 / NBRC 100126 / VC-16): tgtA, tRNA-guanine(15) transglycosylase (O29667; by sequence model)
- Haloarcula marismortui (strain ATCC 43049 / DSM 3752 / JCM 8966 / VKM B-1809) (Halobacterium marismortui): tgtA, tRNA-guanine(15) transglycosylase (Q5UXP9; by sequence model)
- Halobacterium salinarum (strain ATCC 700922 / JCM 11081 / NRC-1) (Halobacterium halobium): tgtA, tRNA-guanine(15) transglycosylase (Q9HNT1; by sequence model)
- Korarchaeum cryptofilum (strain OPF8): tgtA, tRNA-guanine(15) transglycosylase (B1L6M8; by sequence model)
- Methanobrevibacter smithii (strain ATCC 35061 / DSM 861 / OCM 144 / PS): tgtA, tRNA-guanine(15) transglycosylase (A5UNI4; by sequence model)
- Methanococcus aeolicus (strain ATCC BAA-1280 / DSM 17508 / OCM 812 / Nankai-3): tgtA, tRNA-guanine(15) transglycosylase (A6UVD8; by sequence model)
- Methanococcus maripaludis (strain C5 / ATCC BAA-1333): tgtA, tRNA-guanine(15) transglycosylase (A4FYL8; by sequence model)
- Methanococcus maripaludis (strain C6 / ATCC BAA-1332): tgtA, tRNA-guanine(15) transglycosylase (A9A6B5; by sequence model)
- Methanococcus maripaludis (strain C7 / ATCC BAA-1331): tgtA, tRNA-guanine(15) transglycosylase (A6VJR4; by sequence model)
- Methanococcus maripaludis (strain DSM 14266 / JCM 13030 / NBRC 101832 / S2 / LL): tgtA, tRNA-guanine(15) transglycosylase (Q6LZL5; by sequence model)
- Methanococcus vannielii (strain ATCC 35089 / DSM 1224 / JCM 13029 / OCM 148 / SB): tgtA, tRNA-guanine(15) transglycosylase (A6USA4; by sequence model)
- Methanopyrus kandleri (strain AV19 / DSM 6324 / JCM 9639 / NBRC 100938): tgtA, tRNA-guanine(15) transglycosylase (Q8TYV3; by sequence model)
- Methanosarcina acetivorans (strain ATCC 35395 / DSM 2834 / JCM 12185 / C2A): tgtA, tRNA-guanine(15) transglycosylase (Q8THU2; by sequence model)
- Methanosarcina barkeri (strain Fusaro / DSM 804): tgtA, tRNA-guanine(15) transglycosylase (Q46DI6; by sequence model)
- Methanosarcina mazei (strain ATCC BAA-159 / DSM 3647 / Goe1 / Go1 / JCM 11833 / OCM 88) (Methanosarcina frisia): tgtA, tRNA-guanine(15) transglycosylase (Q8PXW5; by sequence model)
- Methanosphaera stadtmanae (strain ATCC 43021 / DSM 3091 / JCM 11832 / MCB-3): tgtA, tRNA-guanine(15) transglycosylase (Q2NGY4; by sequence model)
- Methanospirillum hungatei JF-1 (strain ATCC 27890 / DSM 864 / NBRC 100397 / JF-1): tgtA, tRNA-guanine(15) transglycosylase (Q2FUA5; by sequence model)
- Methanothermobacter thermautotrophicus (strain ATCC 29096 / DSM 1053 / JCM 10044 / NBRC 100330 / Delta H) (Methanobacterium thermoautotrophicum): tgtA, tRNA-guanine(15) transglycosylase (O26278; by sequence model)
- Nanoarchaeum equitans (strain Kin4-M): tgtA, tRNA-guanine(15) transglycosylase (Q74N90; by sequence model)
- Natronomonas pharaonis (strain ATCC 35678 / DSM 2160 / CIP 103997 / JCM 8858 / NBRC 14720 / NCIMB 2260 / Gabara) (Halobacterium pharaonis): tgtA, tRNA-guanine(15) transglycosylase (Q3IR98; by sequence model)
- Picrophilus torridus (strain ATCC 700027 / DSM 9790 / JCM 10055 / NBRC 100828 / KAW 2/3): tgtA, tRNA-guanine(15) transglycosylase (Q6L1W3; by sequence model)
- Pyrobaculum aerophilum (strain ATCC 51768 / DSM 7523 / JCM 9630 / CIP 104966 / NBRC 100827 / IM2): tgtA, tRNA-guanine(15) transglycosylase (Q8ZYH2; by sequence model)
- Pyrococcus abyssi (strain GE5 / Orsay): tgtA, tRNA-guanine(15) transglycosylase (Q9UZN0; by sequence model)
- Pyrococcus horikoshii (strain ATCC 700860 / DSM 12428 / JCM 9974 / NBRC 100139 / OT-3): tgtA, tRNA-guanine(15) transglycosylase (O58843)
- Saccharolobus solfataricus (strain ATCC 35092 / DSM 1617 / JCM 11322 / P2) (Sulfolobus solfataricus): tgtA, tRNA-guanine(15) transglycosylase (Q980L7; by sequence model)
- Sulfolobus acidocaldarius (strain ATCC 33909 / DSM 639 / JCM 8929 / NBRC 15157 / NCIMB 11770): tgtA, tRNA-guanine(15) transglycosylase (Q4JAY6; by sequence model)
- Sulfurisphaera tokodaii (strain DSM 16993 / JCM 10545 / NBRC 100140 / 7) (Sulfolobus tokodaii): tgtA, tRNA-guanine(15) transglycosylase (Q975U5; by sequence model)
- Thermococcus kodakarensis (strain ATCC BAA-918 / JCM 12380 / KOD1) (Pyrococcus kodakaraensis (strain KOD1)): tgtA, tRNA-guanine(15) transglycosylase (Q5JHC0; by sequence model)
- Thermococcus onnurineus (strain NA1): tgtA, tRNA-guanine(15) transglycosylase (B6YUR8; by sequence model)
- Thermoplasma acidophilum (strain ATCC 25905 / DSM 1728 / JCM 9062 / NBRC 15155 / AMRC-C165): tgtA, tRNA-guanine(15) transglycosylase (Q9HI54; by sequence model)
- Thermoplasma volcanium (strain ATCC 51530 / DSM 4299 / JCM 9571 / NBRC 15438 / GSS1): tgtA, tRNA-guanine(15) transglycosylase (Q977Z3; by sequence model)

Literature: PMID:10862614
